Organisms with evidence: Arabidopsis thaliana, Arabidopsis thaliana
Source: PlantCyc 17.0

Reactions in order (part 1 of 2):
1. cyanidin + UDP-α-D-glucose => cyanidin-3-O-β-D-glucoside + UDP + H+ (EC 2.4.1.115)
   enzyme: UDP-glucose:cyanidin 3-O-β-D-glucosyltransferase [Vitis labrusca], encoded by 3GT; evidence: PMID 9535914, 22098678. Note: Utilizing oligonucleotide primers used to characterize anthocyanidin 3-O-glucosyltransferase (VV3GT) () the cDNA encoding UDP-glucose:cyanidin 3-O-β-D-glucosyltransferase (VL3GT) was identified and cloned from exocarps of Vitis labrusca. The cDNA was recombinant expressed in Escherichia coli, purified to homogeneity and biochemically characterized. The 3GT from Vitis labrusca showed a 98% and 96% identity on the nucleotide and amino acid sequence, respectively to the VV3GT of Vitis vinifera. The VL3GT possesses the typical PSPG box, belongs to the glucosyltransferase familie 1 and has been phylogenetically grouped together with 3GT's of Arabidopsis, Gentiana, Petunia and Dianthus. It was shown that the in vitro activity of VL3GT was directed towards anthocyanins and flavonols. Cyanidin was the preferred substrate for the regiospecific 3-O-glucosylation but VL3GT was also able to glucosylate quercetin in the 3- and 7-position yielding quercetin 7-O-glucoside and quercetin 3,7-O-diglucoside, respectively. However, the expression of the VL3GT and the activity of the enzyme determined in crude exocarp extracts clearly coincided with the developmental stages of the berries (post-veraison = after the onset of ripening), localization (exocarp) and anthocyanin accumulation whereas the flavonol glucosylation was highest before veraison, localized mainly to the mesocarp and unrelated to anthocyanin accumulation.
   enzyme: cyanidin 3-O-glucosyltransferase [Rosa hybrid cultivar], encoded by 3GT. Note: The major anthocyanin in suspension cells of Rosa hybrid cultivar (cultivar 'Charleston) is cyanidin-3-O-β-D-glucoside. Based on the high amino acid identity (88%) with the flavonoid 3-O-glucosyltransferase of Fragaria x ananassa and Vitis vinifera, Malus domestica, and Aralia cordata (54-62%) the cDNA fragment encoding the putative flavonoid 3-O-glucosyltransferase (UF3GT) was cloned and its expression investigated under varying light conditions in suspension cells of Rosa. The expression of the UF3GT was highest when anthocyanin production became evident and increased under UV-B radiation when added to white light. It was suggested that UF3GT is activated by UV-B radiation. At least in suspension cultures of Rosa hybrid cultivar (cv 'Charleston) cyanidin-3-O-β-D-glucoside appears to be the major pathway product catalyzed by UF3GT. UF3GT was especially highly expressed in the later stage of flower unfolding and strongly correlated with anthocyanin biosynthesis.
   enzyme: UDP-D-glucose:cyanidin 3-O-β-D-glucosyltransferase [Vitis vinifera], encoded by pGUT8; evidence: PMID 9535914. Note: The cDNA encoding the anthocyanin 3-O-glucosyltransferase (UFGT) in Vitis vinifera attaching a glucose moiety to the 3-position of the C-ring was isolated and recombinant expressed in E. coli. The purified, recombinant enzyme expressed a high affinity towards flavonol and anthocyanidin substrates. However, a comparison of the UFGT acitivity obtained from two Vitis vinifera varieties, one with white berries and the other one having red berries demonstrated that the enzyme is not responsible for the glucosylation of flavonols in planta despite its ability to do so in vitro. Hence, the true natural substrates for the UFGT are anthocyanidins produced in the red grapes. The glucosylation reaction was strongly inhibited by Cu 2+ but it has been found that Cu2+ acts rather on the anthocyanidin substrates (bleaching, structure change) than on the enzyme itself.
   enzyme: anthocyanidin 3-O-glucosyltransferase [Arabidopsis thaliana], encoded by UGT78D2 (AT5G17050); evidence: PMID 15807784, 17277900. Note: The At5g17050 gene has been found to encode a flavonoid 3-O-glucosyltransferase in Arabidopsis thaliana introducing a glucose group to the 3-position of the flavonoid C-ring. The gene was induced in response to plants overexpressing the PAP1 gene encoding an MYB transcription factor. Homozygote mutants bearing T-DNA insertions of the gene did not produce the protein and were found to contain significantly less anthocyanins than the wild type. The molecular function was confirmed by expressing recombinant proteins in E. coli. The enzyme accepted both anthocyanidins (cyanidin, pelargonidin and delphinidin) and flavonols (kaempferol, quercetin and myricetin) and converted them to the corresponding 3-O-glucosides. The enzyme also accepted flavonoids which have not been found in Arabidopsis (delphinidin, myricetin). The molecular function of At5g17050 as flavonoid/anthocyanin 3-O-glucosyltransferase was confirmed using the anthocyaninless1 (anl1) mutant of Arabidopsis which showed a dramatic loss of glucosylated anthocyanin. The gene At5g17050 was expressed in all tissues investigated such as rosette leaves, stems, flower buds and roots.
   enzyme: UDP-glucose:cyanidin 3-O-β-D-glucosyltransferase [Senecio], gene not recorded; activated by Al3+; inhibited by Mn2+, Hg2+, p-chloromercuribenzoate. Note: The activity of a cyanidin 3-O-glucosyltransferase was identified and partially purified from flower buds of Senecio x hybridus. The 3-O-glucosyltransferase was able to glucosylate cyanidin generating cyanidin-3-O-β-D-glucoside in the process. Besides cyanidin only the flavanol quercetin was accepted indicating a narrow glucosylation specificity towards cyanidin. Other anthocyanins or other ring positions (7, 5, 3') were not glucosylated by the Senecio cyanidin 3-O-glucosyltransferase. The highest activity of the enzyme was found at stage 5 of the flower bud development.
   enzyme: cyanidin 3-O-glucosyltransferase [Rosa hybrid cultivar], encoded by A3GT. Note: The rose cultivars 'Charleston' and 'Ehigasa' accumulate both cyanidin-3-O-β-D-glucoside and cyanidin 3,5-di-O-β-D-glucoside in mature petals indicating an existing pathway to cyanidin-3-O-β-D-glucoside. The activity of an flavonoid 3-O-glucosyltransferase specific for the UDP-α-D-glucose dependent 3-O-glucosylation of the C-ring in anthocyanidins was identified in petal extracts of Rosa hybrid cultivar. Using DNA sequences of anthocyanidin 3-O-glucosyltransferases from other species (petunia, gentian, perilla) as templates the screening of a directional cDNA library of young colored rose leaves resulted in the identification of the cDNA for the rose anthocyanidin 3-O-glucosyltransferase (UF3GT1). The UF3GT1 was recombinant expressed in Escherichia coli and some of the catalytic properties determined. The UF3GT1 accepted the anthocyanidins cyanidin (57% relative activity), pelargonidin (100% relative activity) and delphinidin (89% relative activity). The expression of UF3GT1 correlated with anthocyanin accumulation in mature petals of the cultivars 'Charleston' and 'Ehigasa'. However, in other cultivars UF3GT1 was not present, hence not involved in cyanidin-3-O-β-D-glucoside formation.
   enzyme: anthocyanidin 3-O-glucosyltransferase [Lotus japonicus], encoded by Lj4g0021591
   enzyme: UDP-glucose:cyanidin 3-O-β-D-glucosyltransferase [Freesia hybrid cultivar], encoded by 3GT1; evidence: PMID 21318353, 15313223. Note: The cDNA encoding cyanidin 3-O-glucosyltransferase (3GT1) was identified from a cDNA library of red petals of Freesia hybrida utilizing a cyanidin 3-O-glucosyltransferase probe from Arabidopsis thaliana. The cDNA was recombinant expressed in Escherichia coli, purified to homogeneity and shown to catalyze the 3-O-glucosylation of cyanidin yielding cyanidin-3-O-β-D-glucoside. The molecular function of 3GT1 was also confirmed through silencing of the native cyanidin 3-O-glucosyltransferase by hairpin RNA interference introducing a partial cDNA sequence from 3GT1 into transformed Petunia lines. The transformed Petunia lines with the knocked down 3-GT underwent a flower color change from red to pink with an overall loss of 85% anthocyanin. The gene possessed the PSPG box, a common domain shared by all glucosyltransferases, and was phylogenetically classified as member of the monocotyledon subgroup of glycosyltransferase family 1. The last amino acid residue in that box was a glutamine indicating its sugar donor specificity towards UDP-α-D-glucose (see also ). The expression of 3GT1 was dependent on the developmental stage of flowering, reaching a peak at the open flower stage. Although 3GT1 was expressed in all organs it was highest in pigmented petals. The expression level of 3GT1 was high and comparatively similar in red and pink petals, lower in yellow petals and could not be found in white petals indicating the direct involvement of the enzyme in the anthocyanin pigment biosynthesis.
2. cyanidin-3-O-β-D-glucoside + UDP-α-D-xylose => cyanidin 3-O-β-D-sambubioside + UDP + H+ (EC 2.4.2.51)
   enzyme: cyanidin 3-O-glucoside 2-O"-xylosyltransferase [Arabidopsis thaliana], encoded by UGT79B1; evidence: PMID 21899608. Note: Utilizing independent component analysis (ICA) and transcriptome coexpression analyses identified candidate genes for anthocyanin modification and biosynthesis in Arabidopsis thaliana. The gene At5g54060 was found to encode for a anthocyanidin/flavonol 3-O-glucoside 2"-O-xylosyltransferase (UGT79B1). The function as cyanidin 3-O-glucoside 2"-O-xylosyltransferase was confirmed in vivo by using transposon-tagged lines of Arabidopsis, i.e. ugt79B1 which had the gene knocked out and showed no accumulation of anthocyanins. The phenotype of ugt79B1 could be complemented by transforming the lines with the UGT79B1 gene. The cyanidin 3-O-glucoside 2"-O-xylosyltransferase function was also tested in vitro as recombinant expressed protein in E. coli and the conversion of cyanidin-3-O-β-D-glucoside to cyanidin 3-O-[2"-O-(xylosyl) glucoside with UDP-α-D-xylose as the only accepted sugar donor demonstrated.
   enzyme: cyanidin 3-O-glucoside 2''-O-xylosyltransferase [Matthiola incana], gene not recorded (protein anthocyanidin 3-O-glucoside 2''-O-xylosyltransferase); inhibited by copper sulfate, iron(II) sulfate, zinc dichloride, 2-methoxyethanol, cobalt chloride. Note: The enzymatic activity of an anthocyanidin 3-O-glucoside 2''-O-xylosyltransferase was detected in petals of Matthiola incana (genetic line 06). It could be shown that the anthocyanidin 3-O-glucoside 2''-O-xylosyltransferase was able to transfer the xylosyl moiety to the 2"-position of the glucose attached to 3-C of the anthocyanidin C-ring. The unpurified protein was able to convert cyanidin-3-O-β-D-glucoside to cyanidin 3-O-β-D-sambubioside with a specific activity of 0.03 umol/mg/min. The enzyme exhibited the same efficiency towards pelargonidin-3-O-β-D-glucoside and delphinidin-3-O-β-D-glucoside forming pelargonidin 3-O-β-D-sambubioside and delphinidin 3-O-β-D-sambubioside, respectively. However, only cyanidin- and pelargonidin 3-O-glucoside and sambubioside as well as their acylated derivatives have been shown to occur in the various genetic lines of Matthiola incana [PMID 8722092, 7766384]. The anthocyanidin 3-O-glucoside 2''-O-xylosyltransferase from Matthiola incana only accepted UDP-α-D-xylose as sugar donor and 3-O-glucosylated and acylated anthocyanidins as substrates. The enzyme activity and accumulation of anthocyanidin 3-O sambubioside in developing flowers runs in parallel underlining the molecular function of the protein. The highest activity was observed at stage 4 (petals unrolled but not yet unfolded - ) and declined steadily from there to stage 8 (old and flaccid flower) indicating further metabolism of the formed anthocyanidin 3-O-sambubioside.
3. cyanidin 3-O-β-D-sambubioside + (E)-4-coumaroyl-CoA + H+ => cyanidin 3-O-[6-O-(4-coumaroyl)]-β-D-sambubioside + coenzyme A (EC 2.3.1)
   enzyme: cyanidin 3-O-glucoside-(2"-O-xyloside) 6"-O-acyltransferase [Arabidopsis thaliana], encoded by At1g03495; inhibited by sinapoyl-CoA; evidence: PMID 17425720. Note: Employing a functional genomics approach which focuses on BAHD genes coinciding with high anthocyanin accumulation under stress conditions (low phosphate, high sucrose) two genes encoding for aromatic anthocyanin acyltransferases have been identified in the genome of Arabidopsis thaliana. The genes were heterologously expressed in E. coli and biochemically characterized. It was shown in vitro that the gene At1g03495 (At3AT2) encoded an aromatic anthocyanin acyltransferase that could use 4-coumaryl-CoA as acyl donor and a variety of anthocyanidin 3-O-glycoside as substrates, e.g. cyanidin-3-O-β-D-glucoside to specifically transfer the acyl group to the 6"-position of the 3-O-glucoside to form the corresponding acylated anthocyanidins i.e. cyanidin 3-O-p-coumaroylglucoside. However, anthocyanidin 3,5-diglucoside were not a good acyl acceptor of 3AT2 indicating that the 5-O-glucosylation occurs after the coumarylation of the anthocyanide glycosides. The molecular function as an aromatic anthocyanidin acyltransferase was confirmed in vivo in transformed tobacco plants unable to produce aromatic acylated anthocyanidins where the expressed Arabidopsis 3AT2 formed cyanidin 3-O-p-coumaroylglucoside. 3AT2 was highly expressed in leaves.
   enzyme: cyanidin 3-O-glucoside-(2"-O-xyloside) 6"-O-acyltransferase [Arabidopsis thaliana], encoded by At1g03940; inhibited by sinapoyl-CoA; evidence: PMID 17425720. Note: Employing a functional genomics approach which focuses on BAHD genes coinciding with high anthocyanin accumulation under stress conditions (low phosphate, high sucrose) two genes encoding for aromatic anthocyanin acyltransferases have been identified in the genome of Arabidopsis thaliana. The genes were heterologously expressed in E. coli and biochemically characterized. It was shown in vitro that the gene At1g03940 (At3AT1) encoded an aromatic anthocyanin acyltransferase that could use 4-coumaryl-CoA as acyl donor and a variety of anthocyanidin 3-O-glycoside as substrates, e.g. cyanidin-3-O-β-D-glucoside to specifically transfer the acyl group to the 6"-position of the 3-O-glucoside to form the corresponding acylated anthocyanidins i.e. cyanidin 3-O-p-coumaroylglucoside. However, anthocyanidin 3,5-diglucoside were not a good acyl acceptor of 3AT1 indicating that the 5-O-glucosylation occurs after the coumarylation of the anthocyanide glycosides. The molecular function as an aromatic anthocyanidin acyltransferase was confirmed in vivo in transformed tobacco plants unable to produce aromatic acylated anthocyanidins where the expressed Arabidopsis 3AT1 formed cyanidin 3-O-p-coumaroylglucoside. 3AT1 was highly expressed in flowers, leaves and roots.
   enzyme: cyanidin 3-O-sambubioside 6''-O-p-coumaroyltransferase [Matthiola incana], gene not recorded (protein anthocyanidin glucoside 6''-O-acyltransferase); inhibited by calcium chloride, p-chloromercuribenzoate, copper sulfate, zinc sulfate, iron(II) sulfate, zinc dichloride. Note: The enzymatic activity of an anthocyanidin 3-O-glucoside and 3-O-sambubioside 6''-O-acyltransferase was detected in petals of Matthiola incana in genetic lines possessing the wildtype allele u+. The protein was extracted from petals of Matthiola incana (genetic line 06) and subjected to biochemical assays. It could be shown that the anthocyanidin 3-O-glucoside/3-O-sambubioside 6''-O-acyltransferase catalyzed the transfer of either 4-coumarate or trans-caffeate from the corresponding acyl-CoA donors to the 6''-position of the 3-O-glucose moiety of either pelargonidin-3-O-β-D-glucoside or cyanidin-3-O-β-D-glucoside, forming pelargonidin 3-O-β-D-p-coumaroylglucoside, pelargonidin 3-O-β-D-caffeoylglucoside and cyanidin 3-O-β-D-p-coumaroylglucoside and cyanidin 3-O-β-D-caffeoylglucoside, respectively. In addition and with comparable efficiency anthocyanidin 3-O-sambubioside, i.e. pelargonidin 3-O-β-D-sambubioside and cyanidin 3-O-β-D-sambubioside were accepted as substrates yielding pelargonidin 3-O-β-D-(p-coumaroyl)-sambubioside, pelargonidin 3-O-β-D-(caffeoyl)-sambubioside and cyanidin 3-O-β-D-(p-coumaroyl)-sambubioside and cyanidin 3-O-β-D-(caffeoyl)-sambubioside, respectively. In contrast, anthocyanidin 3,5-diglucoside or anthocyanidin 3-O-sambubioside 5-O-glucoside were not accepted as substrates. The molecular function of the anthocyanidin 3-O-glucoside and 3-O-sambubioside 6''-O-acyltransferase was supported by the observation that only genetic lines of Matthiola incana bearing the u+u+ wild type allele expressed acyltransferase activity and accumulated the corresponding acylated anthocyanidin 3-O-glucoside and - 3O-sambubioside in the flowers. The acyltransferase activity coincided with the accumulation pattern of the acylated anthocyanidine glucosides and reached its maximum between stage 4 (petals unrolled but not unfolded) and stage 5 (petals open).

This is the pathway anthocyanidin modification (Arabidopsis) (part 1 of 2)

Identifier: PWY-7450
Pathway class: Anthocyanin Biosynthesis
Expected taxonomic range: Magnoliopsida
References: PMID 20035037, 11830144, 15807784, 21899608, 17425720, 17292360, 17600138, 23298714

Summary:
The phenylpropanoid biosynthesis (see phenylpropanoid biosynthesis, initial reactions, phenylpropanoid biosynthesis) generates a multitude of compounds involved in structural integrity, plant defense and interactions with the biotic and abiotic environment [PMID 20035037]. It is also the gateway to a number of phenylpropanoid derivatives, for instance flavonoids which fulfill important roles in the reproduction and survival of plants. The model plant Arabidopsis thaliana represents the most thoroughly researched plant in terms of elucidating the biosynthetic routes, enzymes, encoding genes and regulatory aspects of the diverse compound classes originating from the basic phenylpropanoids. Descendants of this compounds, e.g. simple anthocyanins are often further modified by sequential hydroxylation, methylation, glucosylation and acylation which often results in complex anthocyanin structures such as the main anthocyanin found in Arabidopsis, i.e. -O-(2 [PMID 11830144]. Such modifications are discussed as metabolic events which may alter light-absorption properties, stabilize pigments, effect water solubility, lower enzymatic degradation and enhance their bioavailability in diet. The pathway depicted above describes the biosynthetic route of this compound also referred to as A11 according to the classification of [PMID 15807784]. Although the various steps leading to A11 have been enzymatically characterized and the reaction sequence is supported by experimental data certain modifications may still occur in a different order, for instance the xylosylation [PMID 21899608] or early acylation [PMID 17425720] of cyanidin-3-O-β-D-glucoside which is illustrated by the fork in the pathway which eventually merges into the formation of -O-xylosyl) 6. Nevertheless, in general the biosynthetic route to A11 is thought to proceed in a defined order rather than in a network of reactions [PMID 17425720]. Oftentimes enzymes catalyzing modification steps in secondary metabolism are characterized by broad substrate specificity and may not be identifiable through sequence homology which requires variegated approaches including transcriptomics and metabolomics analyses [PMID 17425720, 15807784, 17292360, 15908604]. The xylosylation at C-2" and the coumaryolation at C-6" appear to be the first modifications of cyanidin-3-O-β-D-glucoside because cyanidin 3,5-di-O-β-D-glucoside is not a suitable acceptor for the corresponding cyanidin 2"-xylosyltransferase [PMID 21899608] and cyanidin 6"-coumaroyltransferase [PMID 17425720]. Following the 5-O-glucosylation of -O-xylosyl) 6 [PMID 15807784] malonysation of the 5-Oglucose moiety is next because the cyanidin 5-O-glucoside 6"-O-malonyltransferase (5MaT) does not accept more advanced modified cyanide where the coumaroyl group has been further glucosylated [PMID 17292360]. In vivo experiments with Arabidopsis mutants with a knocked out serine carboxypeptidase-like (SCPL) enzyme that catalyzes sinapoylation indicate that this is the second to last step in the A11 formation [PMID 17600138] which biosynthesis is finalized by an acylglucose dependent anthocyanin glucosyltransferase [PMID 23298714].
